# DNA mismatch repair protein MutS (mutS, PA3620); also called fdv

Organism: Pseudomonas aeruginosa PAO1
Location: Cytoplasmic
General function: DNA metabolic process, DNA repair, mismatch repair
Specific function: ATP binding, mismatched DNA binding

## Gene Ontology
Function: ATP binding; mismatched DNA binding
Process: DNA metabolic process; DNA repair; mismatch repair